MNXR155339: reaction in the MetaNetX namespace

Reaction: Cobalt-factor III + Reduced electron acceptor = Oxidized electron acceptor + Cobalt-precorrin 3
Not balanced or not checked.
Compounds:
- Cobalt-factor III (MNXM1092647; biggM:cbflll), C43H46CoN4O16, charge 0, SMILES CC1=C2[N+]3=C(C=C4N5C(=CC6=[N+]7C(=CC8=C(CCC(=O)O)C(CC(=O)O)=C1N8[Co-2]573)C(CCC(=O)O)=C6CC(=O)O)[C@@H](CCC(=O)O)[C@]4(C)CC(=O)O)C(CCC(=O)O)C2(C)CC(=O)O
- Reduced electron acceptor (MNXM1092950; biggM:elecacceptred)
- Oxidized electron acceptor (MNXM1092949; biggM:elecacceptoxi)
- Cobalt-precorrin 3 (MNXM741457; biggM:copre3), C43H40CoN4O16, charge -8, SMILES CC1=C2[N+]3=C(C=C4N5C(=CC6=[N+]7C(=C(CCC(=O)[O-])C6CC(=O)[O-])CC6=C(CCC(=O)[O-])C(CC(=O)[O-])=C1N6[Co-2]573)[C@@H](CCC(=O)[O-])[C@]4(C)CC(=O)[O-])C(CCC(=O)[O-])C2(C)CC(=O)[O-]

The same reaction in each source database:
- BiGG CP3S: 6 H+ + Cobalt-precorrin 3 + Oxidized electron acceptor = Cobalt-factor III + Reduced electron acceptor
